Pathway: molybdopterin biosynthesis
Organism: Shewanella sp. (strain W3-18-1)

Class: Cofactor biosynthesis

Member: Cyclic pyranopterin monophosphate synthase, gene moaC (Sputw3181_0244), UniProt A1REK0, EC 4.6.1.17
  (8S)-3',8-cyclo-7,8-dihydroguanosine 5'-triphosphate = cyclic pyranopterin phosphate + diphosphate [RHEA:49580]
  Function: Catalyzes the conversion of (8S)-3',8-cyclo-7,8-dihydroguanosine 5'-triphosphate to cyclic pyranopterin monophosphate (cPMP).
  Evidence for the pathway: by sequence model
